EC 5.2.1.8: peptidylprolyl isomerase (BRENDA) (part 12 of 14)

Molecular weight:
- 11000-16000 Da (cytosolic enzyme form, gel filtration on various matrices); Zea mays [Sheldon 1996]
- 12440 Da (peptidylprolyl isomerase domain, N-terminal sequence analysis); Mycoplasma genitalium [Bang 2000]
- 13000 Da (x * 13000, SDS-PAGE); Trypanosoma cruzi [Erben 2007]
- 14000 Da (x * 14000, about, SDS-PAGE); Mus musculus, Homo sapiens [Fujiyama-Nakamura 2009]
- 16000 Da (x * 16000, SDS-PAGE); Methanothermococcus thermolithotrophicus [Furutani 1998]
- 16500 Da (x * 16500, enzyme form PPI-II, SDS-PAGE); Saccharomyces cerevisiae [Hasumi 1993]
- 17000 Da (x * 17000, SDS-PAGE); Homo sapiens [Harding 1986]
- 17000 Da (x * 17000, cytosolic enzyme form, SDS-PAGE); Rattus norvegicus [Connern 1992]
- 17200 Da (x * 17200, enzyme form PPI-III, SDS-PAGE); Saccharomyces cerevisiae [Hasumi 1993]
- 17500 Da (1 * 17500, cytosolic enzyme form, SDS-PAGE); Zea mays [Sheldon 1996]
- 17600 Da (cyclophilin); Bacillus subtilis [Goethel 1998]
- 17700 Da (1 * 17700, microsomal enzyme form, SDS-PAGE); Zea mays [Sheldon 1996]
- 17737 Da (x * 17737, calculation from amino acid sequence); Homo sapiens [Harding 1986]
- 17968 Da (x * 17968, calculation from nucleotide sequence); Legionella pneumophila [Schmidt 1996]
- 18000 Da (x * 18000, SDS-PAGE); Geobacillus stearothermophilus, Solanum lycopersicum [Kim 1995, Gassser 1990]
- 18000 Da (x * 18000, SDS-PAGE of recombinant enzyme); Lupinus luteus [Nuc 2008]
- 18000 Da (x * 18000, about); Homo sapiens, Rattus norvegicus [Rudrabhatla 2010]
- 18000 Da (x * 18000, cytosolic isoforms, SDS-PAGE); Rattus norvegicus [Thalhammer 1992]
- 18137 Da (x * 18137, cationic enzyme form, calculation from amino acid sequence); Escherichia coli [Compton 1992]
- 18154 Da (x * 18154, calculated, x * 22000, SDS-PAGE); Ricinus communis [Gottschalk 2008]
- 18181 Da (x * 18181, calculation from amino acid sequence); Escherichia coli [Compton 1992]
- 18600 Da (x * 18600, major mitochondrial enzyme form, SDS-PAGE); Rattus norvegicus [Connern 1992]
- 19000 Da (x * 19000, SDS-PAGE); Plasmodium falciparum [Berriman 1998]
- 19200 Da (x * 19200, calculated); Mycobacterium tuberculosis [Henriksson 2004]
- 20000 Da; Spinacia oleracea [Edvardsson 2003]
- 20000 Da (x * 20000, mitochondrial form, SDS-PAGE); Neurospora crassa [Tropschug 1988]
- 200000 Da (gel filtration); Halobacterium salinarum [Iida 2000]
- 20100 Da (x * 20100, calculated, x * 24000, SDS-PAGE); Haemaphysalis longicornis [Boldbaatar 2008]
- 20600 Da (x * 20600, SDS-PAGE); Bos taurus [Bose 1994]
- 21474 Da (x * 21474, sequence calculation); Bombyx mori [Xia 2009]
- 22000 Da (x * 18154, calculated, x * 22000, SDS-PAGE); Ricinus communis [Gottschalk 2008]
- 22000 Da (x * 22000, microsomal isoform); Rattus norvegicus [Thalhammer 1992]
- 22960 Da (2 * 23300, about, recombinant wild-type enzyme, sequence calculation, 2 * 22960, about, recombinant mutant rFKBP22D5, sequence calculation, 2 * 22960, about, recombinant mutant rFKBP22D30, sequence calculation, 2 * 23650, about, recombinant mutant rFKBP22I3, sequence calculation, 2 * 24140, about, recombinant mutant rFKBP22I6, sequence calculation); Escherichia coli [Jana 2012]
- 23300 Da (2 * 23300, about, recombinant wild-type enzyme, sequence calculation, 2 * 22960, about, recombinant mutant rFKBP22D5, sequence calculation, 2 * 22960, about, recombinant mutant rFKBP22D30, sequence calculation, 2 * 23650, about, recombinant mutant rFKBP22I3, sequence calculation, 2 * 24140, about, recombinant mutant rFKBP22I6, sequence calculation); Escherichia coli [Jana 2012]
- 23500 Da (x * 23500, calculated for mature protein, x * 23500, SDS-PAGE); Haemaphysalis longicornis [Boldbaatar 2008]
- 23650 Da (2 * 23300, about, recombinant wild-type enzyme, sequence calculation, 2 * 22960, about, recombinant mutant rFKBP22D5, sequence calculation, 2 * 22960, about, recombinant mutant rFKBP22D30, sequence calculation, 2 * 23650, about, recombinant mutant rFKBP22I3, sequence calculation, 2 * 24140, about, recombinant mutant rFKBP22I6, sequence calculation); Escherichia coli [Jana 2012]
- 24000 Da (x * 20100, calculated, x * 24000, SDS-PAGE); Haemaphysalis longicornis [Boldbaatar 2008]
- 24140 Da (2 * 23300, about, recombinant wild-type enzyme, sequence calculation, 2 * 22960, about, recombinant mutant rFKBP22D5, sequence calculation, 2 * 22960, about, recombinant mutant rFKBP22D30, sequence calculation, 2 * 23650, about, recombinant mutant rFKBP22I3, sequence calculation, 2 * 24140, about, recombinant mutant rFKBP22I6, sequence calculation); Escherichia coli [Jana 2012]
- 27000 Da (2 * 27000, SDS-PAGE, 2 * 27034, calculated); Bordetella pertussis [Hodak 2008]
- 27034 Da (2 * 27000, SDS-PAGE, 2 * 27034, calculated); Bordetella pertussis [Hodak 2008]
- 28908 Da (x * 28908, calculated); Neisseria gonorrhoeae [Leuzzi 2005]
- 29500 Da (x * 29500, SDS-PAGE, enzyme heated in sample buffer to 100°C migrates electrophoretically slower than untreated enzyme, x * 30819, electrospray mass spectrometry); Rickettsia prowazekii [Emelyanov 2004]
- 30819 Da (x * 29500, SDS-PAGE, enzyme heated in sample buffer to 100°C migrates electrophoretically slower than untreated enzyme, x * 30819, electrospray mass spectrometry); Rickettsia prowazekii [Emelyanov 2004]
- 32500 Da (x * 32500, SDS-PAGE and predicted); Haemonchus contortus [Valle 2005]
- 33000 Da (x * 33000, SDS-PAGE); Bacillus subtilis [Hyyrylaeinen 2010]
- 33345 Da (6 * 33345, calculated from sequence); Halobacterium salinarum [Iida 2000]
- 34800 Da (x * 34800, calculated); Plasmodium falciparum [Monaghan 2005]
- 3769 Da (gel filtration, mutant Y15A); Escherichia coli [Polley 2016]
- 42000 Da (gel filtration); Methanothermococcus thermolithotrophicus [Furutani 1998]
- 43000 Da (6 * 43000, recombinant enzyme, SDS-PAGE); Halobacterium salinarum [Iida 2000]
- 45400 Da (x * 45400, calculated from amino acid sequence); Trypanosoma cruzi [Erben 2010]
- 47300 Da (trigger factor); Bacillus subtilis [Goethel 1998]
- 48910 Da (recombinant mutant rFKBP22D30, gel filtration); Escherichia coli [Jana 2012]
- 52330 Da (trigger factor, N-terminal sequence analysis); Mycoplasma genitalium [Bang 2000]
- 54500 Da (gel filtration); Escherichia coli [Polley 2015]
- 60780 Da (recombinant wild-type enzyme, gel filtration); Escherichia coli [Jana 2012]
- 62320 Da (gel filtration, wild-type); Escherichia coli [Polley 2016]
- 65000 Da (the cross-linking of cells expressing either wild-type PrsA or PrsA-Myc revealed, in addition to the 33 kDa PrsA or PrsA-Myc monomers, two other PrsA-containing bands of higher molecular weights, one migrating (in SDS-PAGE) at approximately 65 kDa and the other one slightly above it (about 68 kDa)); Bacillus subtilis [Hyyrylaeinen 2010]
- 65710 Da (recombinant mutant rFKBP22D5, gel filtration); Escherichia coli [Jana 2012]
- 68000 Da (the cross-linking of cells expressing either wild-type PrsA or PrsA-Myc revealed, in addition to the 33 kDa PrsA or PrsA-Myc monomers, two other PrsA-containing bands of higher molecular weights, one migrating (in SDS-PAGE) at approximately 65 kDa and the other one slightly above it (about 68 kDa)); Bacillus subtilis [Hyyrylaeinen 2010]
- 68000 Da (x * 68000, SDS-PAGE under reducing conditions and under nonreducing conditions); Gallus gallus [Zeng 1998]
- 71180 Da (recombinant mutant rFKBP22I3, gel filtration); Escherichia coli [Jana 2012]
- 77000 Da (x * 77000, SDS-PAGE); Triticum aestivum [Kurek 1999]
- 80950 Da (recombinant mutant rFKBP22I6, gel filtration); Escherichia coli [Jana 2012]
- 9000 Da (gel filtration); Legionella pneumophila [Schmidt 1996]

pH optimum:
- 10; Vibrio anguillarum [Jo 2015]
- 6; Vibrio anguillarum [Kim 2014]
- 6.6 (assay at); Bordetella pertussis [Clantin 2010]
- 7-8; Geobacillus stearothermophilus [Kim 1995]
- 7.8 (assay at); Homo sapiens, Halobacterium salinarum [Liu 2010, Iida 2000]
- 8 (assay at); Saccharomyces cerevisiae, Gossypium hirsutum, Homo sapiens [Monneau 2013, Wang 2014, Ikura 2013]

pH range:
- 6-9 (pH 6.0: about 50% of maximal activity, pH 9.0: about 45% of maximal activity, no activity below pH 5.0 and above pH 9.0); Geobacillus stearothermophilus [Kim 1995]

Temperature optimum:
- 15 °C (assay at); Halobacterium salinarum [Iida 2000]
- 20 °C (assay at); Bordetella pertussis [Clantin 2010]
- 25 °C (assay at); Homo sapiens [Ikura 2013]
- 30 °C (assay at); Saccharomyces cerevisiae [Monneau 2013]
- 37 °C (assay at); Gossypium hirsutum [Wang 2014]
- 5 °C; Vibrio anguillarum [Kim 2014, Jo 2015]
- 60 °C; Geobacillus stearothermophilus [Kim 1995]

pI:
- 8.05 (sequence calculation); Bombyx mori [Xia 2009]
- 8.1 (calculated); Bordetella pertussis [Hodak 2008]
- 8.3 (calculated); Haemaphysalis longicornis [Boldbaatar 2008]
- 8.9 (calculated); Ricinus communis [Gottschalk 2008]
- 9.1 (calculated); Haemaphysalis longicornis [Boldbaatar 2008]
- FKBP calculated from sequence 7.1; Scenedesmus sp. [Subin 2016]

pH stability:
- 6 (60°C, 30 min, 50% loss of activity); Geobacillus stearothermophilus [Kim 1995]
- 7-8 (60°C, 30 min, stable); Geobacillus stearothermophilus [Kim 1995]
- 9 (60°C, 30 min, about 60% loss of activity); Geobacillus stearothermophilus [Kim 1995]

Thermal stability:
- 100 °C (half-life: 30 min); Methanothermococcus thermolithotrophicus [Furutani 1998]
- 48 °C (melting temperature, peptidyl-prolyl cis-trans isomerase domain); Homo sapiens [Ulrich 2014]
- 50 °C (unstable at); Sus scrofa [Fischer 1984]
- 51 °C (melting temperature, peptidyl-prolyl cis-trans isomerase domain); Thermochaetoides thermophila [Ulrich 2014]
- 56 °C (30 min, cationic enzyme form, no loss of activity); Escherichia coli [Compton 1992]
- 62 °C (30 min, stable); Geobacillus stearothermophilus [Kim 1995]
- 65 °C (30 min, 50% loss of activity); Geobacillus stearothermophilus [Kim 1995]
- 70 °C (30 min, complete loss of activity); Geobacillus stearothermophilus [Kim 1995]
- 90 °C (half-life: 90 min); Methanothermococcus thermolithotrophicus [Furutani 1998]

Stability:
- about 80% of activity is lost on freezing the purified microsomal enzyme in liquid N2 and thawing; Zea mays [Sheldon 1996]
- activity is abolished by incubation with trypsin; Sus scrofa [Fischer 1984]

Organic solvents:
- dimethyl sulfoxide (5%, only minor effects on binding of peptide substrates); Thermus thermophilus [Quistgaard 2016]

Crystal structure:
- 1.3 A resolution crystal structure of the peptidyl-prolyl cis-trans isomerase domain; Thermochaetoides thermophila [Ulrich 2014]
- 1.65 A resolution. The N-terminus of one isomerase domain is bound in the active site of a neighbouring isomerase molecule in a manner analogous to the substrate. This sequence binds to the active site of the enzyme, but cannot be turned over; Homo sapiens [Davis 2008]
- 2.0 A resolution, space group P3121; Homo sapiens [Hu 2005]
- 2.0 A resolution. Computational model and comparison with human enzyme; Acanthamoeba polyphaga Mimivirus [Thai 2008]
- apo-enzyme PvFKBD35 free and in complex with the tetrapeptide substrate succinyl-Ala-Leu-Pro-Phe-p-nitroanilide, sitting-drop vapor diffusion method, mixing of 0.0002 ml of 10 mg/ml protein in 10 mM phosphate, pH 6.8, 137 mM NaCl, and 2.7 mM KCl, with 0.0002 ml of precipitant solution containing 0.1 M Tris-HCl, pH 8.5, 30% w/v PEG 4000, 0.2 M MgCl2, and and equilibration against 0.1 ml precipitant solution, 18°C, X-ray diffraction structure determination and analysis at 1.4 A and 1.65 A resolution, respectively; Plasmodium vivax [Alag 2013]
- crystal structure of a complex between human spliceosomal cyclophilin H and a U4/U6 snRNP-60K peptide, hanging drop vapour diffusion method; Homo sapiens [Reidt 2003]
- crystal structure of cyclophilin A bound to the amino-terminal domain of HIV-1 capsid; Homo sapiens [Gamble 1996]
- crystal structure of cyclophilin A complexed with a binding site peptide from HIV-1 capsid protein; Homo sapiens [Vajdos 1997]
- crystal structure of murine cyclophilin C complexed with immunosuppressive drug cyclosporin A; Mus musculus [Ke 1993]
- crystal structures of cyclophilin A complexed with cyclosporin A and N-methyl-4-[(E)-2-butenyl]4,4-dimethylthreonine cyclosporin A; Homo sapiens [Ke 1994]
- crystal structures with the inhibitor FK506 bound to the FK506-binding domain, and with 15-residue-long peptides bound to either one or both domains. Substrates bind in a highly adaptable fashion to the insert-in-flap chaperone domain through beta-strand augmentation, and can bind to the FK506-binding domain; Thermus thermophilus [Quistgaard 2016]
- crystallization of cyclophilin-tetrapeptide and cyclophilin-cyclosporin complexes; Homo sapiens [Zurini 1990]
- enzyme in reduced and oxidized state at 1.5 and 1.8 A resolution. Oxidized enzyme contains a disulfide bridge between C-terminal cysteines C122 and C126; Schistosoma mansoni [Gourlay 2007]
- hanging drop vapor diffusion method, using 25% (w/v) PEG MME 550, 0.1 M zinc acetate, 0.1 M MES at pH 6.5; Homo sapiens [Davis 2010]
- hanging-drop vapour-diffusion method, CYP-5, X-ray structure solved to a resolution of 1.75 A; Caenorhabditis elegans [Picken 2002]
- in complex with inhibitor 1-[(1R,10S)-3,8-dioxa-14-azabicyclo[8.3.1]tetradec-14-yl]-3,3-dimethyl-1-oxopentan-2-one; Homo sapiens [Babine 1996]
- in complex with inhibitor 4-phenyl-1-(3-pyridin-3-ylpropyl)butyl (2R)-1-[difluoro(3,4,5-trimethoxyphenyl)acetyl]piperidine-2-carboxylate. Fluorine atoms of inhibitor participate in discrete interactions with the Phe36 phenyl ring and the Tyr26 hydroxyl group of enzyme, with the latter resembling a moderate-to-weak hydrogen bond; Homo sapiens [Dubowchik 2001]
- in complex with inhibitors (1R)-1,3-diphenyl-1-propyl (2S)-1-(3,3-dimethyl-1,2-dioxopentyl)-2-piperidinecarboxylate, (1S)-1-cyclohexyl-3-phenylpropyl (2R)-1-(3,3-dimethyl-2-oxopentanoyl)piperidine-2-carboxylate, (24aS)-17,17-dimethylhexadecahydropyrido[2,1-c][1,9,4]dioxazacyclohenicosine-1,14,18,19(3H,21H)-tetrone; Homo sapiens [Holt 1993]
- molecular modeling of structure; Arabidopsis thaliana, Vibrio anguillarum [Kaur 2015, Jo 2015]
- mutant K125A/E126A is crystallized by the hanging drop vapor diffusion method, using 2 M NH4SO4, 0.2 M NaCl, 0.1 M HEPES, pH 7.5; Homo sapiens [Davis 2010]
- mutant P9Q/R13F/K17V/R18F in complex with 1-(pyridin-4-ylthio)bicyclo[3.3.1]nonan-3-one; Homo sapiens [Babine 1995]
- NMR-study of enzyme and its complexes with substrates RNase A and reduced carboxymethylated bovine alpha-lactalbumin in solution. Molecular model of chaperone activity of enzyme; Escherichia coli [Hu 2006]
- purified recombinant detagged wild-type and selenomethionine-labeled FKBP22, hanging drop vapor diffusion method, mixing of 0.002 ml of 3 mg/ml protein in 1 mM Tris/HCl, pH 7.2, and 0.05 mM CaCl2, with 0.001 ml of reservoir solution containing 0.1 M MES, 25% 1,2-propanediol, and 11-12% PEG 20000, pH 7.0-7.2, 1-2 weeks, X-ray diffraction structure determination and analysis at 1.9 A and 2.46 A resolution, respectively; Homo sapiens [Boudko 2014]
- purified recombinant His-tagged and SeMet-labeled enzyme, X-ray diffraction structure determination and analysis at 2.2-2.3 A resolution, homology modeling; Bordetella pertussis [Clantin 2010]
- recombinant enzyme; Homo sapiens, Mycobacterium tuberculosis [Hu 2005, Henriksson 2004]
- recombinant enzyme expressed in Escherichia coli; Homo sapiens [Huang 2005]
- recombinant protein, overall structure and analysis of cyclosporin A binding site; Homo sapiens [Wang 2005]
- sitting drop vapor diffusion method, using 20% (w/v) PEG 3350 and 0.2 M NaI; Homo sapiens [Davis 2010]
- sitting drop vapor diffusion method, using 34% (w/v) PEG 8K, 0.2 M NH4SO4, and 0.1 M bis-Tris, pH 6.0; Homo sapiens [Davis 2010]
- solution structure of protein determined by NMR spectroscopy; Homo sapiens [Xu 2006]
- structure of a relatively protease-resistant N-terminal fragment containing the PPIase domain, t 2.0 A resolution. Residues Arg56, Phe61, Ile62, Gln64, Ala102, Asn103, Phe114, Glu122, Leu123 and His127 in beta-strands 3, 4 and 6, as well as in the extended loop connecting beta-strands 6 and 7, form the proline-binding pocket; Homo sapiens [Ulrich 2014]
- structure of CYPJ at 2.0 A and in complex with cyclosporin A. Residues His43, Arg44 and Gln52 are conserved active-site residues located in the shallow pocket, and Arg44 displayes flexible conformation; Homo sapiens [Chen 2015]
- structure of human cyclophilin and its binding site for cyclophilin A determined by X-ray crystallography and NMR spectroscopy; Homo sapiens [Kallen 1991]
- three different forms: 1. crystals of the full length native molecule are obtained by sitting drop vapour diffusion method, 2. crystals of the truncated form lacking the last 21 residues are obtained by hanging drop vapour diffusion method 3. crystals of the truncated form lacking the last 21 residues in complex with the immunosuppressant ligand, FK506, are obtained by hanging drop vapour diffusion method; Escherichia coli [Saul 2004]
- two crystal forms are grown, hanging-drop vapour-diffusion method, solved to a resolution of 1.8 A; Caenorhabditis elegans [Dornan 1999]
- X-ray structure of a decameric cyclophilin-cyclosporin crystal complex; Homo sapiens [Pflugl 1993]
- X-ray structure of a monomeric cyclophilin A-cyclosporin A crystal complex at 2.1 A resolution; Homo sapiens [Mikol 1993]

References:
[Fischer 1984] Fischer, G.; Bang, H.; Mech, C. Nachweis einer Enzymkatalyse fur die cis-trans-Isomerisierung der Peptidbindung in prolinhaltigen Peptiden (1984), Biomed. Biochim. Acta, 43, 1101-1111.
[Tropschug 1988] Tropschug, M.; Nicholson, D.W.; Hartl, F.U.; Köhler, H.; Pfanner, N.; Wachter, E.; Neupert, W. Cyclosporin A-binding protein (cyclophilin) of Neurospora crassa. One gene codes for both the cytosolic and mitochondrial forms (1988), J. Biol. Chem., 263, 14433-14440.
[Harding 1986] Harding, M.W.; Handschumacher, R.E.; Speicher, D.W. Isolation and amino acid sequence of cyclophilin (1986), J. Biol. Chem., 261, 8547-8555.
[Hasumi 1993] Hasumi, H.; Nishikawa, T. Purification and properties of multiple molecular forms of yeast peptidyl prolyl cis-trans isomerase (1993), Biochim. Biophys. Acta, 1161, 161-167.
[Zeng 1998] Zeng, B.; MacDonald, J.R.; Bann, J.G.; Beck, K.; Gambee, J.E.; Boswell, B.A. Chicken FK506-binding protein, FKBP65, a member of the FKBP family of peptidylprolyl cis-trans isomerases, is only partially inhibited by FK506 (1998), Biochem. J., 330, 109-114.
[Furutani 1998] Furutani, M.; Iida, T.; Yamano, S.; Kamino, K.; Maruyama, T. Biochemical and genetic characterization of an FK506-sensitive peptidyl prolyl cis-trans isomerase from a thermophilic archaeon, Methanococcus thermolithotrophicus (1998), J. Bacteriol., 180, 388-394.
[Schmidt 1996] Schmidt, B.; Tradler, T.; Rahfeld, J.U.; Ludwig, B.; Jain, B.; Mann, K.; Rucknagel, K.P.; Janowski, B.; Schierhorn, A.; Kullertz, G.; Hacker, J.M.; Fischer, G. A cyclophilin-like peptidyl-prolyl cis/trans isomerase from Legionella pneumophila - characterization, molecular cloning and overexpression (1996), Mol. Microbiol., 21, 1147-1160.
[Thalhammer 1992] Thalhammer, T.; Kiefer, L.J.; Jiang, T.; Handschumacher, R.E. Isolation and partial characterization of membran-associated cyclophilin and a related 22-kDa glycoprotein (1992), Eur. J. Biochem., 206, 31-37.
[Compton 1992] Compton, L.A.; Davis, J.M.; MacDonald, J.R.; Bächinger, H.P. Structural and functional characterization of Escherichia coli peptidyl-prolyl cis-trans isomerases (1992), Eur. J. Biochem., 206, 927-934.
[Sheldon 1996] Sheldon, P.S.; Venis, M.A. Purification and characterization of cytosolic and microsomal cyclophilins from maize (Zea mays) (1996), Biochem. J., 315, 965-969.
[Bose 1994] Bose, S.; Mucke, M.; Freedman, R.B. The characterization of a cyclophilin-type peptidyl prolyl cis-trans-isomerase from the endoplasmic-reticulum lumen (1994), Biochem. J., 300, 871-875.
[Connern 1992] Connern, C.P.; Halestrap., A.P. Purification and N-terminal sequencing of peptidyl-prolyl cis-trans-isomerase from rat liver mitochondrial matrix reveals the existence of a distinct mitochondrial cyclophilin (1992), Biochem. J., 284, 381-385.
[Vajdos 1997] Vajdos, F.F.; Yoo, S.; Houseweart, M.; Sundquist, W.I.; Hill, C.P. Crystal structure of cyclophilin A complexed with a binding site peptide from the HIV-1 capsid protein (1997), Protein Sci., 6, 2297-2307.
[Gamble 1996] Gamble, T.R.; Vajdos, F.F.; Yoo, S.; Worthylake, D.K.; Houseweart, M.; Sundquist, W.I.; Hill, C.P. Crystal structure of human cyclophilin A bound to the amino-terminal domain of HIV-1 capsid (1996), Cell, 87, 1285-1294.
[Ke 1994] Ke, H.; Mayrose, D.; Belshaw, P.J.; Alberg, D.G.; Schreiber, S.L.; Chang, Z.Y.; Etzkorn, F.A.; Ho, S.; Walsh, C.T. Crystal structures of cyclophilin A complexed with cyclosporin A and N-methyl-4-[(E)-2-butenyl]-4,4-dimethylthreonine cyclosporin A (1994), Structure, 2, 33-44.
[Mikol 1993] Mikol, V.; Kallen, J.; Pfugl, G.; Walkinshaw, M.D. X-ray structure of a monomeric cyclophilin A-cyclosporin A crystal complex at 2.1 A resolution (1993), J. Mol. Biol., 234, 1119-1130.
[Ke 1993] Ke, H.; Zhao, Y.; Luo, F.; Weissman, I.; Friedman, J. Crystal structure of murine cyclophilin C complexed with immunosuppressive drug cyclosporin A (1993), Proc. Natl. Acad. Sci. USA, 90, 11850-11854.
[Pflugl 1993] Pflugl, G.; Kallen, J.; Schirmer, T.; Jansonius, J.N.; Zurini, M.G.; Walkinshaw, M.D. X-ray structure of a decameric cyclophilin-cyclosporin crystal complex (1993), Nature, 361, 91-94.
[Kallen 1991] Kallen, J.; Spitzfaden, C.; Zurini, M.G.; Wider, G.; Widmer, H.; Wuthrich, K.; Walkinshaw, M.D. Structure of human cyclophilin and its binding site for cyclosporin A determined by X-ray crystallography and NMR spectroscopy (1991), Nature, 353, 276-279.
[Zurini 1990] Zurini, M.; Kallen, J.; Mikol, V.; Pfluegel, G.; Jansonius, J.N.; Walkinshaw, M.D. Crystallisation and preliminary X-ray diffraction studies of cyclophilin-tetrapeptide and cyclophilin-cyclosporin complexes (1990), FEBS Lett., 276, 63-66.
[Kim 1995] Kim, D.J. Purification and characterization of peptidyl prolyl cis-trans isomerase (PPIase) from Bacillus stearothermophilus SIC1 (1995), J. Korean Fish. Soc., 28, 728-735.
[Berriman 1998] Berriman, M.; Fairlamb, A.H. Detailed characterization of a cyclophilic from the human malaria parasite Plasmodium falciparum (1998), Biochem. J., 334, 437-445.
[Goethel 1998] Goethel, S.F.; Scholz, C.; Schmid, F.X.; Marahiel, M.A. Cyclophilin and trigger factor from Bacillus subtilis catalyze in vitro protein folding and are necessary for viability under starvation conditions (1998), Biochemistry, 37, 13392-13399.
[Bang 2000] Bang, H.; Pecht, A.; Raddatz, G.; Scior, T.; Solbach, W.; Brune, K.; Pahl, A. Prolyl isomerases in a minimal cell. Catalysis of protein folding by trigger factor from Mycoplasma genitalium (2000), Eur. J. Biochem., 267, 3270-3280.
[Edvardsson 2003] Edvardsson, A.; Eshaghi, S.; Vener, A.V.; Andersson, B. The major peptidyl-prolyl isomerase activity in thylakoid lumen of plant chloroplasts belongs to a novel cyclophilin TLP20 (2003), FEBS Lett., 542, 137-141.
[Dornan 1999] Dornan, J.; Page, A.P.; Taylor, P.; Wu, S.Y.; Winter, A.D.; Husi, H.; Walkinshaw, M.D. Biochemical and structural characterization of a divergent loop cyclophilin from Caenorhabditis elegans (1999), J. Biol. Chem., 274, 34877-34883.
[Picken 2002] Picken, N.C.; Eschenlauer, S.; Taylor, P.; Page, A.P.; Walkinshaw, M.D. Structural and biological characterisation of the gut-associated cyclophilin B isoforms from Caenorhabditis elegans (2002), J. Mol. Biol., 322, 15-25.
[Reidt 2003] Reidt, U.; Wahl, M.C.; Fasshauer, D.; Horowitz, D.S.; Luhrmann, R.; Ficner, R. Crystal structure of a complex between human spliceosomal cyclophilin H and a U4/U6 snRNP-60K peptide (2003), J. Mol. Biol., 331, 45-56.
[Saul 2004] Saul, F.A.; Arie, J.P.; Vulliez-le Normand, B.; Kahn, R.; Betton, J.M.; Bentley, G.A. Structural and functional studies of FkpA from Escherichia coli, a cis/trans peptidyl-prolyl isomerase with chaperone activity (2004), J. Mol. Biol., 335, 595-608.
[Kurek 1999] Kurek, I.; Aviezer, K.; Erel, N.; Herman, E.; Breiman, A. The wheat peptidyl prolyl cis-trans-isomerase FKBP77 is heat induced and developmentally regulated (1999), Plant Physiol., 119, 693-704.
[Gassser 1990] Gassser, C.S.; Gunning, D.A.; Budelier, K.A.; Brown, S.M. Structure and expression of cytosolic cyclophilin/peptidyl-prolyl cis-trans isomerase of higher plants and production of active tomato cyclophilin in Escherichia coli (1990), Proc. Natl. Acad. Sci. USA, 87, 9519-9523.
[Huang 2005] Huang, L.L.; Zhao, X.M.; Huang, C.Q.; Yu, L.; Xia, Z.X. Structure of recombinant human cyclophilin J, a novel member of the cyclophilin family (2005), Acta Crystallogr. Sect. D, D61, 316-321.
[Hu 2005] Hu, H.; Huang, C.Q.; Liu, H.L.; Han, Y.; Yu, L.; Bi, R.C. Crystallization and preliminary x-ray crystallographic studies of human cyclophilin J (2005), Acta Crystallogr. Sect. F, F61, 216-218.
[Wang 2005] Wang, T.; Yun, C.H.; Gu, S.Y.; Chang, W.R.; Liang, D.C. 1.88 A crystal structure of the C domain of hCyP33: a novel domain of peptidyl-prolyl cis-trans isomerase (2005), Biochem. Biophys. Res. Commun., 333, 845-849.
[Henriksson 2004] Henriksson, L.M.; Johansson, P.; Unge, T.; Mowbray, S.L. X-ray structure of peptidyl-prolyl cis-trans isomerase A from Mycobacterium tuberculosis (2004), Eur. J. Biochem., 271, 4107-4113.
[Emelyanov 2004] Emelyanov, V.V.; Loukianov, E.V. A 29.5 kDa heat-modifiable major outer membrane protein of Rickettsia prowazekii, putative virulence factor, is a peptidyl-prolyl cis/trans isomerase (2004), IUBMB Life, 56, 215-219.
[Monaghan 2005] Monaghan, P.; Bell, A. A Plasmodium falciparum FK506-binding protein (FKBP) with peptidyl-prolyl cis-trans isomerase and chaperone activities (2005), Mol. Biochem. Parasitol., 139, 185-195.
[Leuzzi 2005] Leuzzi, R.; Serino, L.; Scarselli, M.; Savino, S.; Fontana, M.R.; Monaci, E.; Taddei, A.; Fischer, G.; Rappuoli, R.; Pizza, M. Ng-MIP, a surface-exposed lipoprotein of Neisseria gonorrhoeae, has a peptidyl-prolyl cis/trans isomerase (PPIase) activity and is involved in persistence in macrophages (2005), Mol. Microbiol., 58, 669-681.
[Valle 2005] Valle, C.; Troiani, A.R.; Lazzaretti, P.; Bouvier, J.; Cioli, D.; Klinkert, M.Q. Molecular and biochemical characterization of a protein cyclophilin from the nematode Haemonchus contortus(P) (2005), Parasitol. Res., 96, 199-205.
[Hu 2006] Hu, K.; Galius, V.; Pervushin, K. Structural plasticity of peptidyl-prolyl isomerase sFkpA is a key to its chaperone function as revealed by solution NMR (2006), Biochemistry, 45, 11983-11991.
[Babine 1995] Babine, R.E.; Bleckman, T.M.; Kissinger, C.R.; Showalter, R.; Pelletier, L.A.; Lewis, C.; Tucker, K.; Moomaw, E.; Parge H.E.; Villafranca, J.E. Design, synthesis and X-ray crystallographic studies of novel FKBP-12 ligands (1995), Bioorg. Med. Chem. Lett., 5, 1719-1724.
[Babine 1996] Babine, R.E.; Bleckman, T.M.; Littlefield, E.S.; Parge, H.E.; Pelletier, L.A.K.; Lewis, C.T.; French, J.V.; Imbacuan, M.; Katoh, S.; Tatlock, J.H.; Showalter, R.E.; Villafranca, J.E. Design, synthesis and X-ray crystallographic studies of [7.3.1] and [8.3.1] macrocyclic FKBP-12 ligands (1996), Bioorg. Med. Chem. Lett., 6, 385-390.
[Holt 1993] Holt, D.A.; Luengo, J.I.; Yamashita, D.S.; Oh, H.J.; Konialian, A.L.; Yen, H.K.; Rozamus, L.W.; Brandt, M.; Bossard, M.J.; Levy, m.A.; Eggleston, D.S.; g Liang, J.; Schultz, L.W.; Stout, t.J.; Clardyt, J. Design, synthesis and kinetic evaluation of high-affinity FKBP ligands and the X-ray Crystal structures of their complexes with FKBP12 (1993), J. Am. Chem. Soc., 115, 9925-9938.
[Xu 2006] Xu, C.; Zhang, J.; Huang, X.; Sun, J.; Xu, Y.; Tang, Y.; Wu, J.; Shi, Y.; Huang, Q.; Zhang, Q. Solution structure of human peptidyl prolyl isomerase-like protein 1 and insights into its interaction with SKIP (2006), J. Biol. Chem., 281, 15900-15908.
[Gourlay 2007] Gourlay, L.J.; Angelucci, F.; Baiocco, P.; Boumis, G.; Brunori, M.; Bellelli, A.; Miele, A.E. The three-dimensional structure of two redox states of cyclophilin A from Schistosoma mansoni. Evidence for redox regulation of peptidyl-prolyl cis-trans isomerase activity (2007), J. Biol. Chem., 282, 24851-24857.
[Erben 2007] Erben, E.D.; Daum, S.; Tellez-Inon, M.T. The Trypanosoma cruzi PIN1 gene encodes a parvulin peptidyl-prolyl cis/trans isomerase able to replace the essential ESS1 in Saccharomyces cerevisiae (2007), Mol. Biochem. Parasitol., 153, 186-193.
[Dubowchik 2001] Dubowchik, G.M.; Vrudhula, V.M.; Dasgupta, B.; Ditta, J.; Chen, T.; Sheriff, S.; Sipman, K.; Witmer, M.; Tredup, J.; Vyas, d.M.; Verdoorn, T.A.; Bollini, S.; Vinitsky, A. 2-aryl-2,2-difluoroacetamide FKBP12 ligands: synthesis and X-ray structural studies (2001), Org. Lett., 3, 3987-3990.
[Davis 2008] Davis, T.L.; Walker, J.R.; Ouyang, H.; MacKenzie, F.; Butler-Cole, C.; Newman, E.M.; Eisenmesser, E.Z.; Dhe-Paganon, S. The crystal structure of human WD40 repeat-containing peptidylprolyl isomerase (PPWD1) (2008), FEBS J., 275, 2283-2295.
[Hodak 2008] Hodak, H.; Wohlkoenig, A.; Smet-Nocca, C.; Drobecq, H.; Wieruszeski, J.M.; Senechal, M.; Landrieu, I.; Locht, C.; Jamin, M.; Jacob-Dubuisson, F. The peptidyl-prolyl isomerase and chaperone Par27 of Bordetella pertussis as the prototype for a new group of parvulins (2008), J. Mol. Biol., 376, 414-426.
[Thai 2008] Thai, V.; Renesto, P.; Fowler, C.A.; Brown, D.J.; Davis, T.; Gu, W.; Pollock, D.D.; Kern, D.; Raoult, D.; Eisenmesser, E.Z. Structural, biochemical, and in vivo characterization of the first virally encoded cyclophilin from the Mimivirus (2008), J. Mol. Biol., 378, 71-86.
[Gottschalk 2008] Gottschalk, M.; Dolgener, E.; Xoconostle-Cazares, B.; Lucas, W.J.; Komor, E.; Schobert, C. Ricinus communis cyclophilin: functional characterisation of a sieve tube protein involved in protein folding (2008), Planta, 228, 687-700.
[Boldbaatar 2008] Boldbaatar, D.; Kilonzo, R.M.; Battur, B.; Umemiya, R.; Liao, M.; Tanaka, T.; Xuan, X.; Fujisaki, K. Identification of two forms of cyclophilin from the hard tick Haemaphysalis longicornis (2008), Process Biochem., 43, 615-625.
[Nuc 2008] Nuc, K.; Lesniewicz, K.; Nuc, P.; S?omski, R. Yellow lupine cyclophilin interacts with nucleic acids (2008), Protein Pept. Lett., 15, 719-723.
[Xia 2009] Xia, H.; Lv, H.; Chen, K.; Yao, Q.; Lv, P.; Li, J.; Chen, H.; Wang, L. Cloning and characterization of peptidylprolyl isomerase B in the silkworm, Bombyx mori (2009), Afr. J. Biotechnol., 8, 7116-7124.
[Rudrabhatla 2010] Rudrabhatla, P.; Pant, H.C. Phosphorylation-specific peptidyl-prolyl isomerization of neuronal cytoskeletal proteins by Pin1: implications for therapeutics in neurodegeneration (2010), J. Alzheimers Dis., 19, 389-403.
[Liu 2010] Liu, T.; Liu, Y.; Kao, H.Y.; Pei, D. Membrane permeable cyclic peptidyl inhibitors against human peptidylprolyl isomerase Pin1 (2010), J. Med. Chem., 53, 2494-2501.
[Clantin 2010] Clantin, B.; Leyrat, C.; Wohlkoenig, A.; Hodak, H.; Ribeiro, E.d.e..A.; Martinez, N.; Baud, C.; Smet-Nocca, C.; Villeret, V.; Jacob-Dubuisson, F.; Jamin, M. Structure and plasticity of the peptidyl-prolyl isomerase Par27 of Bordetella pertussis revealed by X-ray diffraction and small-angle X-ray scattering (2010), J. Struct. Biol., 169, 253-265.
[Fujiyama-Nakamura 2009] Fujiyama-Nakamura, S.; Yoshikawa, H.; Homma, K.; Hayano, T.; Tsujimura-Takahashi, T.; Izumikawa, K.; Ishikawa, H.; Miyazawa, N.; Yanagida, M.; Miura, Y.; Shinkawa, T.; Yamauchi, Y.; Isobe, T.; Takahashi, N. Parvulin (Par14), a peptidyl-prolyl cis-trans isomerase, is a novel rRNA processing factor that evolved in the metazoan lineage (2009), Mol. Cell. Proteomics, 8, 1552-1565.
[Erben 2010] Erben, E.D.; Valguarnera, E.; Nardelli, S.; Chung, J.; Daum, S.; Potenza, M.; Schenkman, S.; Tellez-Inon, M.T. Identification of an atypical peptidyl-prolyl cis/trans isomerase from trypanosomatids (2010), Biochim. Biophys. Acta, 1803, 1028-1037.
[Hyyrylaeinen 2010] Hyyrylaeinen, H.L.; Marciniak, B.C.; Dahncke, K.; Pietiaeinen, M.; Courtin, P.; Vitikainen, M.; Seppala, R.; Otto, A.; Becher, D.; Chapot-Chartier, M.P.; Kuipers, O.P.; Kontinen, V.P. Penicillin-binding protein folding is dependent on the PrsA peptidyl-prolyl cis-trans isomerase in Bacillus subtilis (2010), Mol. Microbiol., 77, 108-127.
[Davis 2010] Davis, T.L.; Walker, J.R.; Campagna-Slater, V.; Finerty, P.J.; Paramanathan, R.; Bernstein, G.; MacKenzie, F.; Tempel, W.; Ouyang, H.; Lee, W.H.; Eisenmesser, E.Z.; Dhe-Paganon, S. Structural and biochemical characterization of the human cyclophilin family of peptidyl-prolyl isomerases (2010), PLoS Biol., 8, e1000439.
[Jana 2012] Jana, B.; Sau, S. The helix located between the two domains of a mip-like peptidyl-prolyl cis-trans isomerase is crucial for its structure, stability, and protein folding ability (2012), Biochemistry, 51, 7930-7939.
[Alag 2013] Alag, R.; Balakrishna, A.M.; Rajan, S.; Qureshi, I.A.; Shin, J.; Lescar, J.; Grueber, G.; Yoon, H.S. Structural insights into substrate binding by PvFKBP35, a peptidylprolyl cis-trans isomerase from the human malarial parasite Plasmodium vivax (2013), Eukaryot. Cell, 12, 627-634.
[Iida 2000] Iida, T.; Iwabuchi, T.; Ideno, A.; Suzuki, S.; Maruyama, T. FK506-binding protein-type peptidyl-prolyl cis-trans isomerase from a halophilic archaeum, Halobacterium cutirubrum (2000), Gene, 256, 319-326.
[Monneau 2013] Monneau, Y.R.; Soufari, H.; Nelson, C.J.; Mackereth, C.D. Structure and activity of the peptidyl-prolyl isomerase domain from the histone chaperone Fpr4 toward histone H3 proline isomerization (2013), J. Biol. Chem., 288, 25826-25837.
[Wang 2014] Wang, P.; Li, X.Z.; Cui, H.R.; Feng, Y.G.; Wang, X.Y. Identification and functional analysis of a novel parvulin-type peptidyl-prolyl isomerase from Gossypium hirsutum (2014), Plant Physiol. Biochem., 76, 58-66.
[Ikura 2013] Ikura, T.; Ito, N. Peptidyl-prolyl isomerase activity of FK506 binding protein 12 prevents tau peptide from aggregating (2013), Protein Eng. Des. Sel., 26, 539-546.
[Boudko 2014] Boudko, S.P.; Ishikawa, Y.; Nix, J.; Chapman, M.S.; Baechinger, H.P. Structure of human peptidyl-prolyl cis-trans isomerase FKBP22 containing two EF-hand motifs (2014), Protein Sci., 23, 67-75.
[Ulrich 2014] Ulrich, A.; Wahl, M.C. Structure and evolution of the spliceosomal peptidyl-prolyl cis-trans isomerase Cwc27 (2014), Acta Crystallogr. Sect. D, 70, 3110-3123 .
[Polley 2015] Polley, S.; Chakravarty, D.; Chakrabarti, G.; Chattopadhyaya, R.; Sau, S. Proline substitutions in a Mip-like peptidyl-prolyl cis-trans isomerase severely affect its structure, stability, shape and activity (2015), Biochim. Open, 1, 28-39 .
[Quistgaard 2016] Quistgaard, E.; Weininger, U.; Ural-Blimke, Y.; Modig, K.; Nordlund, P.; Akke, M.; Loew, C. Molecular insights into substrate recognition and catalytic mechanism of the chaperone and FKBP peptidyl-prolyl isomerase SlyD (2016), BMC Biol., 14, 82 .
[Polley 2016] Polley, S.; Chakravarty, D.; Chakrabarti, G.; Sau, S. Determining the roles of a conserved tyrosine residue in a Mip-like peptidyl-prolyl cis-trans isomerase (2016), Int. J. Biol. Macromol., 87, 273-280 .
[Subin 2016] Subin, C.; Pradeep, M.; Vijayan, K. FKBP-type peptidyl-prolyl cis-trans isomerase from thermophilic microalga, Scenedesmus sp. molecular characterisation and demonstration of acquired salinity and thermotolerance in E. coli by recombinant expression (2016), J. Appl. Phycol., 28, 3307-3315 .
[Chen 2015] Chen, J.; Chen, S.; Wang, J.; Zhang, M.; Gong, Z.; Wei, Y.; Li, L.; Zhang, Y.; Zhao, X.; Jiang, S.; Yu, L. Cyclophilin J is a novel peptidyl-prolyl isomerase and target for repressing the growth of hepatocellular carcinoma (2015), PLoS ONE, 10, e0127668 .
[Kaur 2015] Kaur, G.; Singh, S.; Singh, H.; Chawla, M.; Dutta, T.; Kaur, H.; Bender, K.; Snedden, W.A.; Kapoor, S.; Pareek, A.; Singh, P. Characterization of peptidyl-prolyl cis-trans isomerase- and calmodulin-binding activity of a cytosolic Arabidopsis thaliana cyclophilin AtCyp19-3 (2015), PLoS ONE, 10, e0136692 .
[Kim 2014] Kim, S.H.; Lee, J.M.; Kang, D.S.; Kim, D.G.; Ahn, S.H.; Kong, I.S. Expression, purification and characterization of soluble recombinant peptidyl-prolyl cis/trans isomerase from Vibrio anguillarum (2014), Protein Expr. Purif., 101, 54-60 .
[Jo 2015] Jo, G.A.; Lee, J.M.; No, G.; Kang, D.S.; Kim, S.H.; Ahn, S.H.; Kong, I.S. Isolation and characterization of a 17-kDa FKBP-type peptidyl-prolyl cis/trans isomerase from Vibrio anguillarum (2015), Protein Expr. Purif., 110, 130-137 .